Pathway figure: NMR-Based Metabolomics Approach to Investigate the Effects of Fruits of Acanthopanax sessiliflorus in a High-Fat Diet Induced Mouse Model
Paper: NMR-Based Metabolomics Approach to Investigate the Effects of Fruits of Acanthopanax sessiliflorus in a High-Fat Diet Induced Mouse Model. Bo-Ram Choi, et al. Metabolites. 2021 Aug;11(8):505. PMC8398628, F6

Caption: Metabolic pathway affected by A. sessiliflorus fruit administration: (A) Cahill cycle; (B) antioxidant effect. The black dots are the values of the sample represented by the calculated quartiles in each group.
